Organism: Clostridioides difficile (strain 630) (Peptoclostridium difficile)

Member: Phosphatidylglycerol--prolipoprotein diacylglyceryl transferase, gene lgt (CD630_26590), UniProt Q182Z4, EC 2.5.1.145
  L-cysteinyl-[prolipoprotein] + a 1,2-diacyl-sn-glycero-3-phospho-(1'-sn-glycerol) = an S-1,2-diacyl-sn-glyceryl-L-cysteinyl-[prolipoprotein] + sn-glycerol 1-phosphate + H(+) [RHEA:56712]
  Location: Cell membrane; Multi-pass membrane protein
  Evidence for the pathway: by sequence model

Pathway: lipoprotein biosynthesis (diacylglyceryl transfer) (protein modification) in Clostridioides difficile (strain 630) (Peptoclostridium difficile).
